proatranorin III + S-adenosyl-L-methionine = atranorin + S-adenosyl-L-homocysteine
Rhea reaction RHEA:72911

Left side:
- proatranorin III: CHEBI:192550; formula C18H15O8, charge -1; SMILES Cc1cc(OC(=O)c2c(C)cc(O)c(C=O)c2O)c(C)c(O)c1C(=O)[O-]
- S-adenosyl-L-methionine [S-adenosyl-L-methionine zwitterion]: CHEBI:59789; formula C15H23N6O5S, charge 1; SMILES C[S+](CC[C@H]([NH3+])C(=O)[O-])C[C@H]1O[C@@H](n2cnc3c(N)ncnc32)[C@H](O)[C@@H]1O
Right side:
- atranorin: CHEBI:144119; formula C19H18O8, charge 0; SMILES COC(=O)c1c(C)cc(OC(=O)c2c(C)cc(O)c(C=O)c2O)c(C)c1O
- S-adenosyl-L-homocysteine [S-adenosyl-L-homocysteine zwitterion]: CHEBI:57856; formula C14H20N6O5S, charge 0; SMILES Nc1ncnc2c1ncn2[C@@H]1O[C@H](CSCC[C@H]([NH3+])C(=O)[O-])[C@@H](O)[C@H]1O
Reaction SMILES (left to right): CC1=CC(OC(=O)C2=C(O)C(C=O)=C(O)C=C2C)=C(C)C(O)=C1C(=O)[O-].C[S+](CC[C@H]([NH3+])C(=O)[O-])C[C@H]1O[C@@H](N2C=NC3=C2N=CN=C3N)[C@H](O)[C@@H]1O>>COC(=O)C1=C(O)C(C)=C(OC(=O)C2=C(O)C(C=O)=C(O)C=C2C)C=C1C.NC1=NC=NC2=C1N=CN2[C@@H]1O[C@H](CSCC[C@H]([NH3+])C(=O)[O-])[C@@H](O)[C@H]1O
Status: approved, chemically balanced.
Cross-references: MetaCyc RXN-22766

Literature: PMID:34154413
